Automatic matches of the figure's words to Mus musculus gene names (unchecked): oh, mt-Co1, mt-Co2, Paf

Caption: Metabolic pathway of lipid mediator production. All the lipid mediators quantified in the present study are the metabolites of arachidonic acid-containing phospholipids. Arachidonic acid produced by PLA2 enzymes is further metabolized to PGs, LTs, and HETEs by the downstream enzymes such as COX, LO, and various terminal synthases. PLA2 also produces lyso-PAF, which can be metabolized into PAF. 5-HpETE, 5-hydroperoxyeicosatetraenoic acid.
Paper: Pathway-oriented profiling of lipid mediators in macrophages . Yoshihiro Kita, et al. Biochem Biophys Res Commun. ;330(3):898-906. PMC2405945, F1
Pathway figure: Metabolic pathway of lipid mediator production
